Pathway figure: Genetic alterations, signaling pathways, and prognostic implications of medulloblastoma subgroups
Paper: Advancing Medulloblastoma Treatment: Molecular Mechanisms, Drug Repurposing, and Precision Therapies. Mohammed A. Abdel-Rasol, et al. Mol Diagn Ther. 2025 Oct 31;30(1). PMC12847137, F1
Text mining of the figure suggests these Homo sapiens genes: SHH, CTNNB1, SMO, MYCN, MYC, TP53, KDM6A, BCOR

Caption: Genetic alterations, signaling pathways, and prognostic implications of medulloblastoma subgroups. BCOR BCL6 corepressor, CTNNB1 catenin beta 1, i17q isochromosome 17q, KDM6A lysine demethylase 6A, MYC myelocytomatosis, MYCN myelocytomatosis neuroblastoma, PRDM6 PR/SET domain 6, SHH Sonic hedgehog pathway, SMO smoothened receptor, TP53 tumor protein 53, WNT wingless/integrated pathway
